FAS (CD95) signaling pathway
Signed pathway graph from NCI-PID. Organism: Homo sapiens.
Genes (21): AKT1, BID, BTK, CASP10, CASP3, CASP8, CFLAR, CLTC, EZR, FADD, FAIM2, FAS, FASLG, MAP2K6, MAP2K7, MAP3K1, PDPK1, RFC1, RIPK1, SRC, SYK

- FAS (trimer) is a complex of FAP1, FAS
- FAS (trimer)/LFG is a complex of FAIM2, FAS (trimer)
- JNK family activates or gives rise to (+) JNK family-active
- Lymphocyte activates or gives rise to (+) FASLG/FAS (trimer)/FADD/FADD/CASP8/CASP8
- MAPKKK cascade promotes (+) neuron projection development (process)
- MEKK1 activates or gives rise to (+) MEKK1 (cleaved) 0-0
- PDPK1 activates or gives rise to (+) AKT1
- PI-4-5-P2 activates or gives rise to (+) PI-3-4-5-P3
- p38alpha-beta activates or gives rise to (+) p38alpha-beta-active
- receptor clustering activates or gives rise to (+) FASLG/FAS (trimer)/FADD/FADD/CASP8/CASP8
- sphingomyelin activates or gives rise to (+) ceramide
- FASLG/FAS (trimer)/FADD/FADD is a complex of B-Lymphocyte, BTK, FADD, FASLG/FAS (trimer)
- FASLG/FAS (trimer)/FADD/FADD activates or gives rise to (+) ASM
- ASM activates or gives rise to (+) ceramide
- CFLAR is released or formed from CFLAR, CASP8, FASLG/FAS (trimer)/FADD/FADD
- CASP8 is released or formed from CFLAR, CASP8, FASLG/FAS (trimer)/FADD/FADD
- FASLG/FAS (trimer)/FADD/FADD/CASP8/CASP8 is a complex of cIAP1-2, CFLAR, CASP8, FASLG/FAS (trimer)/FADD/FADD
- FASLG/FAS (trimer)/FADD/FADD/CASP8/CASP8 activates or gives rise to (+) IKK complex
- FASLG/FAS (trimer)/FADD/FADD/CASP8/CASP8 inhibits (-) Caspase 8 (tetramer)/FADD/FADD
- FADD/FADD/CASP8/CASP8 is a complex of FASLG/FAS (trimer)/FADD/FADD/CASP8/CASP8
- FADD/FADD/CASP8/CASP8 activates or gives rise to (+) Caspase 8 (tetramer)/FADD/FADD
- Caspase 8 (tetramer)/FADD/FADD is a complex of FASLG/FAS (trimer)/FADD/FADD/CASP8/CASP8
- Caspase 8 (tetramer)/FADD/FADD activates or gives rise to (+) BID
- BID activates or gives rise to (+) BID
- BID promotes (+) release of cytochrome c from mitochondria (process)
- Caspase 3 (tetramer) is a complex of Caspase 8 (tetramer)/FADD/FADD, CASP3
- Caspase 3 (tetramer) activates or gives rise to (+) MEKK1 (cleaved) 0-0; RFC1
- RFC1 activates or gives rise to (+) RFC1
- RFC1 suppresses (-) cell cycle (process)
- FASLG/FAS (trimer)/FADD/FADD/CFLIP is a complex of CFLAR, CASP8, FASLG/FAS (trimer)/FADD/FADD
- FASLG/FAS (trimer)/FADD/FADD/CASP8 p43/c-FLIP p43 is a complex of CFLAR, CASP8, FASLG/FAS (trimer)/FADD/FADD
- FASLG/FAS (trimer)/FADD/FADD/CASP8/c-FLIPS is a complex of c-FLIPS, CASP8, FASLG/FAS (trimer)/FADD/FADD
- CASP10 is released or formed from CFLAR, CASP10, FASLG/FAS (trimer)/FADD/FADD
- FASLG/FAS (trimer)/FADD/FADD/CASP10/CASP10 is a complex of CFLAR, CASP10, FASLG/FAS (trimer)/FADD/FADD
- FASLG/FAS (trimer) is a complex of Hepatocyte, CLTC, AP-2 adaptor complex, EZR, actin filament polymerization, endocytosis, FASLG/FAS (trimer)/FADD/FADD/CASP10/CASP10, FAS (trimer), FASLG (trimer), FASLG/FAS (trimer)/FADD/FADD/CASP8/CASP8
- FASLG/FAS (trimer) activates or gives rise to (+) MAP2K6; MAP2K7
- FASLG/FAS (trimer) promotes (+) neuron projection development (process)
- MAP2K7 activates or gives rise to (+) JNK family-active
- FASLG/FAS (trimer)/FADD/FADD/RIP is a complex of CFLAR, cIAP1-2, RIPK1, FADD, FASLG/FAS (trimer)
- FASLG/FAS (trimer)/FADD/FADD/RIP activates or gives rise to (+) IKK complex
- FASLG/FAS (trimer)/FADD/FADD/RIP promotes (+) necroptosis (process)
- MAP2K6 activates or gives rise to (+) p38alpha-beta-active
- FASLG/FAS (trimer)/Src/Syk is a complex of SYK, SRC, FASLG/FAS (trimer)
- FASLG/FAS (trimer)/Src/Syk activates or gives rise to (+) PI3K Class IA family
- PI3K Class IA family activates or gives rise to (+) PI-3-4-5-P3
- PI-3-4-5-P3 activates or gives rise to (+) AKT1
- AKT1 promotes (+) cell migration (process)
- FASLG/FAS (trimer)/Btk is a complex of FADD, BTK, FASLG/FAS (trimer)
- Caspase 10 (tetramer)/FADD/FADD is a complex of FASLG/FAS (trimer)/FADD/FADD/CASP10/CASP10
- FASLG/FAS (trimer)/FADD/FADD/CASP10 p23/17/c-FLIPL p43 is a complex of CFLAR, CASP10, FASLG/FAS (trimer)/FADD/FADD
- c-FLIPL p12 is released or formed from CFLAR, CASP10, FASLG/FAS (trimer)/FADD/FADD